Organism: Homo sapiens

Regulation collected from pathway and interaction resources:
HAP1 (Huntingtin-associated protein 1) activates [this gene product] [HPRD, SIGNOR, SPIKE; PMID 12881483, 16713569]
INSM1 (Insulinoma-associated protein 1) acts on [this gene product] [SPIKE; PMID 12890672, 16569215]
GSK3B (Glycogen synthase kinase-3 beta) activates [this gene product] [NetworKIN, PhosphoNetworks, Wang; PMID 17570479]
MAP3K10 (Mitogen-activated protein kinase kinase kinase 10) activates [this gene product] [Lit-BM-17, SIGNOR; PMID 12881483]
MAPK1 (Mitogen-activated protein kinase 1) acts on [this gene product] [iPTMnet, phosphoELM; PMID 12810726]
ZFHX3 (Zinc finger homeobox protein 3) activates [this gene product] [SPIKE; PMID 16251211]
Signalling regulators without a cited paper, each activates [this gene product]: AKT1, BMPR1A, CAMK1D, CAMK2A, CAMK4, CAMKK1, CAMKK2, CHEK2, CLK1, CSNK1E, DDR1, EPHA3, FGFR1, HASPIN, ITK, LYN, MAP2K4, MAP3K14, MAP3K8, MAPKAPK3, MYLK, PIM1, PRKACA, PRKCD, RAF1, RIPK2, RIPK3, RPS6KA4, RPS6KA5, STK3, STK36, STK4, STK40, TBK1, TGFBR2, TRIB3, UHMK1, VRK1, WNK1 [Wang]; BMPR1B, CDK4, CDK7, CDK9, MAPKAPK5, PDIK1L [PhosphoNetworks, Wang]
Signalling regulators without a cited paper, each inhibits [this gene product]: CCND1 [Wang]
Signalling regulators without a cited paper, each acts on [this gene product]: EPHB2 [PhosphoPoint]
NEUROG3 (Neurogenin-3) induces transcription of [this gene product] [ExTRI, KEGG, SIGNOR, TRRUST, DoRothEA confidence A; PMID 10757813, 11981044, 16855267, 19028584, 19759004, 21490072]
INSM1 (Insulinoma-associated protein 1) induces transcription of [this gene product] [ARACNe-GTEx, ExTRI, Pavlidis2021, TFe, DoRothEA confidence A; PMID 11842116, 16569215, 24407176]
NEUROG2 (Neurogenin-2) induces transcription of [this gene product] [ExTRI, Pavlidis2021; PMID 21931278, 22674256, 22735158]
FOXO1 (Forkhead box protein O1) induces transcription of [this gene product] [ExTRI, NTNU.Curated; PMID 17510498]
NFIA (Nuclear factor 1 A-type) induces transcription of [this gene product] [SIGNOR; PMID 31838646]
NFIB (Nuclear factor 1 B-type) induces transcription of [this gene product] [SIGNOR; PMID 31838646]
NFIX (Nuclear factor 1 X-type) induces transcription of [this gene product] [SIGNOR; PMID 31838646]
SOX2 (Transcription factor SOX-2) induces transcription of [this gene product] [Pavlidis2021; PMID 25825708]
hsa-miR-25-3p targets the mRNA of [this gene product] [miRTarBase; PMID 35194770]
hsa-miR-30a-5p targets the mRNA of [this gene product] [miRTarBase; PMID 23338554]
Phosphorylation at Ser162 by MAPK1 [KEA; PMID 12810726]
Phosphorylation at Ser259 by MAPK1 [KEA; PMID 12810726]
Phosphorylation at Ser266 by MAPK1 [KEA; PMID 12810726]
Phosphorylation at Ser274 by MAPK1 [KEA; PMID 12810726]
Binding partners, no direction known: CALM1 [HPRD, SPIKE; PMID 10757985, 16189514]; CALM2 [HPRD, SPIKE; PMID 10757985, 16189514]; CALM3 [HPRD, SPIKE; PMID 10757985, 16189514]; DAP [KEGG]; EP300 [BioGRID, HINT, HPRD; PMID 10545951, 11756538, 14752053]; GATA3 [SPIKE; PMID 15003631]; PITX1 [HPRD, SPIKE; PMID 9343431, 16189514]; TCF12 [HINT, HuRI, IntAct; PMID 33961781, 32296183]; TCF4 [HINT, HPRD, HuRI; PMID 33961781, 11591653]

Intercellular roles and location: intracellular

Target: NEUROD1
Identifier: Q13562
Protein name: Neurogenic differentiation factor 1